Organism: Thermotogales
Source: RegPrecise 3
Regulator type: Transcription factor
Regulation mode: repressor
Genomes: Thermotoga sp. RQ2 (7 genes); Thermotoga maritima MSB8 (7 genes); Thermotoga neapolitana DSM 4359 (7 genes); Fervidobacterium nodosum Rt17-B1 (3 genes); Thermotoga petrophila RKU-1 (7 genes); Thermosipho melanesiensis BI429 (3 genes); Petrotoga mobilis SJ95 (3 genes); Thermotoga lettingae TMO (3 genes); Thermosipho africanus TCF52B (3 genes); Thermotogales bacterium TBF 19.5.1 (3 genes); Thermotoga naphthophila RKU-10 (7 genes)
Most common sites: ACACAACATGTGGTAT, ATACAACAAATGGAGG, CAACAATTTTTTGAGA, CCACAATATATTGTGG, CTACCAAATGTTGAAT, ACACAATATGTTGTTA

Regulated gene orthologs, most conserved first:
- nrdD (Anaerobic ribonucleoside-triphosphate reductase (EC 1.17.4.2)): 11 of 11 genomes (TRQ2_0550, TM0385, CTN_0312, Fnod_1249, Tpet_0536, Tmel_0604, Pmob_0978, Tlet_0432, THA_677, Kole_0530, Tnap_0176)
- nrdJ (B12-dependent ribonucleotide reductase (EC 1.17.4.1)): 10 of 11 genomes (TRQ2_0829, TM0118, CTN_0571, Fnod_0421, Tpet_0806, Tmel_0606, Pmob_1872, Tlet_0333, THA_675, Tnap_0748)
- nrdG (Anaerobic ribonucleoside-triphosphate reductase-activating protein): 8 of 11 genomes (TRQ2_0549, TM0384, CTN_0313, Fnod_1248, Tpet_0535, Tmel_0605, THA_676, Tnap_0177)
- TM0152 (Conserved hypothetical protein): 6 of 11 genomes (TRQ2_0796, TM0152, CTN_0535, Tpet_0773, Kole_0584, Tnap_0782)
- TM0119 (Predicted acetamidase/formamidase): 5 of 11 genomes (TRQ2_0828, TM0119, CTN_0570, Tpet_0805, Tnap_0749)
- TM0120 (Predicted oxidoreductase): 5 of 11 genomes (TRQ2_0827, TM0120, CTN_0569, Tpet_0804, Tnap_0750)
- metE (5-methyltetrahydropteroyltriglutamate-homocysteine methyltransferase (EC 2.1.1.14)): 5 of 11 genomes (TRQ2_1533, TM1286, CTN_1290, Tpet_1489, Tnap_1512)
- nrdX (Anaerobic ribonucleoside-triphosphate reductase-activating protein): 3 of 11 genomes (Pmob_0979, Tlet_0433, Kole_0529)

Regulog: NrdR - Thermotogales
Biological process: Deoxyribonucleotide biosynthesis
Effector: Deoxyribonucleotides
Regulator family: NrdR
